Possible Homo sapiens genes, matched automatically to the figure's text: EGFR, JAK3, IL34, STAT6, MMP7, STIP1, IL37, MMP9, MMP2, JAK2, STAT3, MT-CO2, FGA, MMP3, MMP10
Possible Mus musculus genes, matched automatically to the figure's text: Egfr, Jak3, Il34, Stat6, Mmp7, Stip1, Mmp9, Mmp2, Jak2, Stat3, mt-Co2, Fga, Mmp3, Mmp10

Caption: Multiple factors regulate MMP activities. After exposure to certain environmental contaminants (e.g., PCB104 and HCB), the expression of MMPs (MMP3, 10, 2, and 9) is markedly enhanced. IL-37 upregulates the expression of MMPs via multiple signaling pathways. IL-2 and IL-27 were found to maintain the balance of IL-10 and IFN-γ, promoting MMP2 and MMP9 expression and then inducing cell invasion and proliferation. IL-34 binds to CSF1R, which activated the JAK/STAT6 pathway in an autocrine manner. Estrogen induces MMP9 expression via the OPN. CIC3 and STIR1 improve the activity of MMP9, while miR-33b inhibits it. AQP1 promotes the expression of MMP2 and 9 via the Wnt signaling pathway. The COX2/PGE2/pAKT axis, as well as the leptin/JAK2/STAT3 axis, serves as a significant regulator in increasing MMP2 expression. Additionally, MMP2 is a target of FGA and LXA4. MMP7 is a downstream component in the EGFR-mediated signaling pathway. Iron markedly increases EMT and MMP2/9 activities in endometriosis.
Paper: The Role of Matrix Metalloproteinases in Endometriosis: A Potential Target. Junya Ke, et al. Biomolecules. 2021 Nov;11(11):1739. PMC8615881, F1
Pathway figure: Matrix Metalloproteinases in Endometriosis: A Potential Target
